F igure  3.—
A Novel Recombination Pathway Initiated by the Mre11/Rad50/Nbs1 Complex Eliminates Palindromes During Meiosis in Schizosaccharomyces pombe. Joseph A. Farah, et al. Genetics. 2005 Mar;169(3):1261-1274. PMC1449568, F3

Model for the meiotic elimination of the M-pal by the MRN and Rec12-dependent pathways. (A) MRN-dependent pathway. During premeiotic S phase, the M-pal extrudes on the lagging DNA strand, generating a hairpin (). The MRN complex recognizes and cleaves the hairpin. Cleaveage by the MRN complex could happen at the base of the stem, thus generating a homologous 3′-end ready for strand invasion. Alternatively, the MRN complex could cleave inside the hairpin, generating a heterologous 3′-end that needs to be removed by Rad16/Swi10 to allow the subsequent steps of recombination. In the presence of the rad50S allele at 25°, cleavage of the hairpin is severely impaired but subsequent processing of the DSB is active. In the presence of the rad32-D65N allele, cleavage of the hairpin is eliminated, and it is unknown whether DSB end processing is inhibited. These MRN-dependent DSBs are likely the lesions responsible for generating the Rec12-independent Ade+ recombinants. The MRN-dependent DSBs may also recombine with the newly synthesized sister chromatid, as indicated by the dashed arrow, and therefore may not generate an observable recombinant. (B) Rec12-dependent pathway. DNA in the vicinity of the M-pal is devoid of nucleosomes (cross-hatched circles) perhaps upon extrusion of the M-pal. This allows Rec12 to introduce DSBs in the vicinity of the hairpin after premeiotic DNA synthesis. The rad50S allele at 25° has negligible effects on this pathway as observed in crosses involving either the SI control allele or the M26 hotspot (, , and ). In the presence of the rad32-D65N allele (or the rad50S allele at 34°), processing of Rec12-generated DSBs in ade6 and elsewhere in the genome is blocked and spore formation is severely defective.
